Autism, Alzheimer disease, and fragile X
Autism, Alzheimer disease, and fragile X. D.K. Sokol, et al. Neurology. 2011 Apr 12;76(15):1344-1352. PMC3090060, Figure 3

Use of metabotropic glutamate receptor 5 (mGluR5) inhibitors to ameliorate FMRP deficiency. mGluR5 activity in amyloid-β (Aβ) precursor protein (APP) mRNA translation is disinhibitory, so blocking mGluR5 is not likely to alter APP translation levels. Secretion of secreted α form of the amyloid-β precursor protein (sAPP) may, nevertheless, be reduced by reducing mGluR5 stimulation of sAPP secretion in neurons. Reduced sAPP secretion provides lower levels of available product of the α-secretase pathway, reducing symptoms of fragile X syndrome (FXS) or autism. Bold arrows indicate predominant pathways.
